camk4 (ZFIN:ZDB-GENE-050417-76)
GO-CAM causal activity model. Organism: Danio rerio.

Annotated activities:
- camk4 acts causally upstream of or within definitive hemopoiesis [PMID 24787902]
- camk4 has protein kinase activity [PMID 20190269]
Other statements:
- camk4 (located in cytosol) [PMID 20190269]
- camk4 (located in nucleus) [PMID 20190269]